# T-box(Thr) regulon

Organism: Clostridium nexile DSM 1787
Source: RegPrecise 3
Regulator type: RNA regulatory element
Size: 1 genes in 1 operons
Method: comparative genomics reconstruction; positions are relative to the first gene's start codon

Regulated operons:
- thrS. Element: AGAAAACACGTTGAT... at -327 (score 98.7). Genes: thrS (CLONEX_02841): Threonyl-tRNA synthetase (EC 6.1.1.3).

Biological process: Amino acid metabolism
Effector: Thr-tRNA
Regulator family: RF00230
Regulog: T-box(Thr) - Clostridiaceae
